Diphosphomevalonate decarboxylase (gene MVD, UniProt P53602, HMDBP01016, locus 16q24.3); also called MDDase, Mevalonate (diphospho)decarboxylase, Mevalonate pyrophosphate decarboxylase

Organism: Homo sapiens
Type: enzyme
EC: 4.1.1.33
General function: Involved in ATP binding
Specific function: Performs the first committed step in the biosynthesis of isoprenes.
Domains: GHMP_kinases_N (PF00288)

Reactions
Adenosine triphosphate + (R)-5-Diphosphomevalonic acid = ADP+Phosphate + Isopentenyl pyrophosphate + Carbon dioxide (experimental data; R01121)

Associated metabolites
Isopentenyl pyrophosphate; (R)-Mevalonic acid-5-pyrophosphate; Adenosine triphosphate; (R)-5-Diphosphomevalonic acid; ADP; Phosphate; Carbon dioxide

Pathways
Alendronate Action Pathway (SMP00095); Atorvastatin Action Pathway (SMP00131); Cerivastatin Action Pathway (SMP00111); CHILD Syndrome (SMP00387); cholesterol biosynthesis; Cholesteryl ester storage disease (SMP00508); Chondrodysplasia Punctata II, X Linked Dominant (CDPX2) (SMP00388); Desmosterolosis (SMP00386); Fluvastatin Action Pathway (SMP00119); Hyper-IgD syndrome (SMP00509); Hypercholesterolemia (SMP00209); Ibandronate Action Pathway (SMP00079); Lovastatin Action Pathway (SMP00099); Lysosomal Acid Lipase Deficiency (Wolman Disease) (SMP00319); Mevalonic aciduria (SMP00510); Pamidronate Action Pathway (SMP00117); Pravastatin Action Pathway (SMP00089); Risedronate Action Pathway (SMP00112); Rosuvastatin Action Pathway (SMP00092); Simvastatin Action Pathway (SMP00082); Smith-Lemli-Opitz Syndrome (SLOS) (SMP00389); Steroid Biosynthesis (SMP00023); Terpenoid backbone biosynthesis (map00900); Wolman disease (SMP00511); Zoledronate Action Pathway (SMP00107)

Gene Ontology
Biological process: response to drug; positive regulation of cell proliferation; cholesterol biosynthetic process; isoprenoid biosynthetic process; isopentenyl diphosphate biosynthetic process, mevalonate pathway
Cellular component: cytosol
Function: binding; catalytic activity; transferase activity; transferase activity, transferring phosphorus-containing groups; kinase activity; nucleoside binding; purine nucleoside binding; adenyl nucleotide binding; adenyl ribonucleotide binding; atp binding; lyase activity; carbon-carbon lyase activity; carboxy-lyase activity; diphosphomevalonate decarboxylase activity
Molecular function: ATP binding; protein homodimerization activity; diphosphomevalonate decarboxylase activity
Process: metabolic process; primary metabolic process; cellular metabolic process; lipid metabolic process; cellular lipid metabolic process; isoprenoid metabolic process; isoprenoid biosynthetic process; phosphorus metabolic process; phosphate metabolic process; phosphorylation

References
PMID 15489334, PMID 18669648, PMID 19413330, PMID 17287340, PMID 8626466, PMID 9392419